Organism: Bacillus cereus (strain 03BB102)

Sub-pathway: L-glutamate from L-proline
Step 2 of 2: 1-pyrroline-5-carboxylate dehydrogenase, gene rocA (BCA_0382), UniProt C1EV77, EC 1.2.1.88
  L-glutamate 5-semialdehyde + NAD(+) + H2O = L-glutamate + NADH + 2 H(+) [RHEA:30235]
  Function: Oxidizes L-glutamate 5-semialdehyde (the open-chain tautomer of 1-pyrroline-5-carboxylate/P5C) to L-glutamate in the second step of proline degradation.
  Evidence for the pathway: by sequence model

Pathway: L-proline degradation into L-glutamate (amino-acid degradation) in Bacillus cereus (strain 03BB102).
